Cytochrome b (gene MT-CYB, UniProt P00157, BMDBP00017)

Organism: Bos taurus
Type: enzyme
General function: Energy production and conversion
Specific function: Component of the ubiquinol-cytochrome c reductase complex (complex III or cytochrome b-c1 complex) that is part of the mitochondrial respiratory chain. The b-c1 complex mediates electron transfer from ubiquinol to cytochrome c. Contributes to the generation of a proton gradient across the mitochondrial membrane that is then used for ATP synthesis.

Associated metabolites
Iron; Heme